iYL1228: Inositol Metabolism
Organism: Klebsiella pneumoniae subsp. pneumoniae MGH 78578
6 reactions and 7 genes.

- Myo-Inositol + NAD+ -> 2-Inosose + H+ + NADH in the cytosol. Inositol 2-dehydrogenase (EC 1.1.1.18), encoded by KPN_00507 or KPN_04675.
- 2-Inosose -> D-2,3-Diketo 4-deoxy-epi-inositol + H2O in the cytosol. 2-Inosose dehydratase (EC 4.2.1.44), encoded by KPN_04677.
- D-2,3-Diketo 4-deoxy-epi-inositol + H2O -> 2-Deoxy-5-keto-D-gluconic acid + H+ in the cytosol. D-2,3-Diketo 4-deoxy-epi-inositol dehydratase (EC 3.7.1), encoded by KPN_04671 and KPN_04674.
- ATP C10H12N5O13P3 + 2-Deoxy-5-keto-D-gluconic acid -> ADP C10H12N5O10P2 + 2-Deoxy-5-keto-D-gluconic acid 6-phosphate + H+ in the cytosol. 2-Deoxy-5-Keto-D-gluconate kinase (EC 2.7.1.92), encoded by KPN_04673.
- 2-Deoxy-5-keto-D-gluconic acid 6-phosphate -> Dihydroxyacetone phosphate + Malonate semialdehyde in the cytosol. 2-Deoxy-5-keto-D-gluconate 6-phosphate aldolase (EC 4.1.2.29), no gene assigned.
- CoA + Malonate semialdehyde + NAD+ -> Acetyl-CoA + CO2 + NADH in the cytosol. Methylmalonate-semialdehyde dehydrogenase (malonic semialdehyde) (EC 1.2.1.18, 1.2.1.27), encoded by KPN_04670.